ModelSEED biochemistry: EC 7.1.1

5 reactions.

menaquinol-cytochrome c reductase (rxn40888): 2 Cytochromes-C-Oxidized + Menaquinols <=> 2 H+ + 2 Cytochromes-C-Reduced + Menaquinones. EC 7.1.1.h; MetaCyc RXN-14107, RXN-18604, RXN0-7306; also called menaquinone:cytochrome c reductase
unnamed reaction (rxn42964): O2 [inside] + 5 H+ [inside] + 2 ETR-Quinols [inside] <=> 2 H2O [inside] + 5 H+ [outside] + 2 ETR-Quinones [inside]. EC 7.1.1.c; MetaCyc RXN-17801
unnamed reaction (rxn45859): O2 [inside] + 8 H+ [inside] + 2 Menaquinols [inside] <=> 2 H2O [inside] + 8 H+ [outside] + 2 Menaquinones [inside]. EC 7.1.1.e; MetaCyc RXN-12164
unnamed reaction (rxn47403): O2 [inside] + H+ [inside] + 2 Caldariellaquinol [inside] => 2 H2O [inside] + H+ [outside] + 2 caldariellaquinone [inside]. EC 7.1.1.d; MetaCyc TRANS-RXN-240; Rhea 36831, 36832, 36833, 36834
unnamed reaction (rxn47815): 2 H+ [outside] + Plastoquinol-9 [inside] + 2 Oxidized-Plastocyanins [inside] <=> 4 H+ [inside] + Plastoquinone A [inside] + 2 Plastocyanin-Reduced [inside]. EC 7.1.1.f; MetaCyc PLASTOQUINOL--PLASTOCYANIN-REDUCTASE-RXN; also called Q-cycle